Corticotropin-releasing factor receptors
Class: G protein-coupled receptor

Members:
- CRF1 receptor: CRHR1 (corticotropin releasing hormone receptor 1)
- CRF2 receptor: CRHR2 (corticotropin releasing hormone receptor 2)